Pathway figure: Mechanism model of exogenous MT in delaying the post-harvest decay of wax apples
Paper: Exogenous Melatonin Attenuates Post-Harvest Decay by Increasing Antioxidant Activity in Wax Apple (Syzygium samarangense). Yao Chen, et al. Front Plant Sci. 2020;11:569779. PMC7517787, Figure 8
Automatic matches of the figure's words to Homo sapiens gene names (unchecked): CAT, LOX, STX2

Caption: Mechanism model of exogenous MT in delaying the post-harvest decay of wax apples. The left part displays the ROS accumulation pathway. The synthesis of ROS can be divided into enzymatic and nonenzymatic pathways. Nonenzymatic pathways can directly lead to ROS accumulation. In enzymatic pathways, LOX enzyme can catalyse unsaturated fatty acids to form hydroperoxides and free radicals, eventually leading to membrane lipid peroxidation. All of the reactions will cause the decay of post-harvest wax apples. The right part indicates the MT action pathway. The main function of MT is to remove excess ROS though antioxidant enzymes and antioxidant pathway. The antioxidant enzyme pathway includes SOD, CAT, APX, and AsA-GSH cycles. ROS can be also removed through the GABA shunt pathway. The increase in JA and SA contents will also decrease the risk to post-harvest diseases. Red and green arrows indicate the up-regulation and down-regulation of expression levels under exogenous MT treatment, respectively. Italics represent gene expression during post-harvest preservation process.
